# OLIG2 (oligodendrocyte transcription factor 2)

Organism: Homo sapiens
Source: CollecTRI
Content: signed transcription factor to target gene interactions collected from curated and text-mined resources

Activated targets (18):
- AURKA (aurora kinase A): Pavlidis2021; PMID 27165742
- CCNB1 (cyclin B1): Pavlidis2021; PMID 27165742
- CDC20 (cell division cycle 20): Pavlidis2021; PMID 27165742
- CDC25C (cell division cycle 25C): Pavlidis2021; PMID 27165742
- CDCA8 (cell division cycle associated 8): Pavlidis2021; PMID 27165742
- CDKN1B (cyclin dependent kinase inhibitor 1B): GEREDB, Pavlidis2021; PMID 16554441
- CDKN2B (cyclin dependent kinase inhibitor 2B): ExTRI (sign from the factor's usual mode); PMID 23062266
- EPHA3 (EPH receptor A3): Pavlidis2021; PMID 24803655
- EPHA5 (EPH receptor A5): Pavlidis2021; PMID 24803655
- LGR5 (leucine rich repeat containing G protein-coupled receptor 5): TRRUST (sign from the factor's usual mode); PMID 23793848
- NOTCH1 (notch receptor 1): ExTRI (sign from the factor's usual mode); PMID 17510983
- OLIG1 (oligodendrocyte transcription factor 1): ExTRI, Pavlidis2021 (sign from the factor's usual mode); PMID 23658182
- OLIG2 (oligodendrocyte transcription factor 2): ExTRI (sign from the factor's usual mode); PMID 18682850, 19079603, 21698109
- PIM1 (Pim-1 proto-oncogene, serine/threonine kinase): Pavlidis2021; PMID 27165742
- RHOA (ras homolog family member A): ExTRI (sign from the factor's usual mode); PMID 17951409
- SHH (sonic hedgehog signaling molecule): ExTRI (sign from the factor's usual mode); PMID 12121626
- SIGLEC8 (sialic acid binding Ig like lectin 8): Pavlidis2021; PMID 27154355
- SOX10 (SRY-box transcription factor 10): ExTRI, GEREDB, Pavlidis2021; PMID 17098222, 20959288

Repressed targets (2):
- ARHGAP8 (Rho GTPase activating protein 8): Pavlidis2021; PMID 17951409
- GFAP (glial fibrillary acidic protein): ExTRI, GEREDB; PMID 14576772, 21714038
